Charged-PHE-tRNAs (cpd26701) in ModelSEED biochemistry

formula C37H43N12O22P3R, charge -3; SMILES *OP(=O)([O-])OC[C@H]1O[C@@H](n2ccc(N)nc2=O)[C@H](O)[C@@H]1OP(=O)([O-])OC[C@H]1O[C@@H](n2ccc(N)nc2=O)[C@H](O)[C@@H]1OP(=O)([O-])OC[C@H]1O[C@@H](n2cnc3c(N)ncnc32)[C@H](OC(=O)[C@@H](N)Cc2ccccc2)[C@@H]1O

Synonyms: an L-phenylalanyl-[tRNAPhe]

MetaCyc Charged-PHE-tRNAs

Formed in:
- ATP + L-Phenylalanine + PHE-tRNAs <=> PPi + AMP + 2 H+ + Charged-PHE-tRNAs (rxn20537, EC 6.1.1.20)
Consumed in:
- H+ + Charged-PHE-tRNAs + Charged-TYR-tRNAs <=> PHE-tRNAs + TYR-tRNAs + cyclo(L-phenylalanyl-L-tyrosyl) (rxn40515, EC 2.3.2.21)
- H+ + Charged-LEU-tRNAs + Charged-PHE-tRNAs <=> LEU-tRNAs + PHE-tRNAs + Cyclo(L-leucyl-L-phenylalanyl) (rxn42100, EC 2.3.2.20)
- H+ + Charged-PHE-tRNAs + Protein-N-terminal-L-Arginine <=> PHE-tRNAs + L-phenylalanyl-L-arginyl-Protein (rxn42859)
- H+ + Charged-PHE-tRNAs + Protein-N-terminal-L-Lysine <=> PHE-tRNAs + L-phenylalanyl-L-lysyl-Protein (rxn44917)